tin mesoporphyrin
Mus musculus, Comparative Toxicogenomics Database, MeSH C055421

Tin mesoporphyrin results in decreased activity of protein:
- Hmox1, Hmox2 (PMID 21448202)

Interactions in context:
- tin mesoporphyrin promotes the reaction [HMOX2 gene mutant form results in increased susceptibility to Streptozocin] (PMID 16524951)

Effects on cell and tissue processes:
- tin mesoporphyrin promotes the reaction [manganese(III)-tetrakis(4-benzoic acid)porphyrin inhibits the reaction [Dietary Fats results in decreased glucose homeostasis]], in Blood (PMID 26397111)
- tin mesoporphyrin promotes the reaction [manganese(III)-tetrakis(4-benzoic acid)porphyrin inhibits the reaction [[Dietary Fats results in decreased glucose homeostasis] which results in increased abundance of Blood Glucose]], in Blood (PMID 26397111)
- tin mesoporphyrin promotes the reaction [manganese(III)-tetrakis(4-benzoic acid)porphyrin inhibits the reaction [Dietary Fats results in decreased response to insulin]], in Blood (PMID 26397111)
